Olfr1126 (MGI:MGI:3030960)
GO-CAM causal activity model. Organism: Mus musculus.

Annotated activities:
- Or12e7 acts causally upstream of or within sensory perception of smell [sequence alignment: PMID 14611657]
- Or12e7 acts causally upstream of or within G protein-coupled receptor signaling pathway [sequence alignment: PMID 14611657]
- Or12e7 has olfactory receptor activity [sequence alignment: PMID 14611657]
Other statements:
- Or12e7 (located in membrane) [sequence alignment: PMID 14611657]